Relations of Homo sapiens MEPE in Comparative Toxicogenomics Database, through Pathway Commons
This database curates links between chemicals and genes. Its gene-to-gene pairs are inferred by rule, often only because both genes are linked to the same chemical, so the cited papers may not show a direct effect.

MEPE controls consumption of phosphate [PMID 15292364].
MEPE has its expression controlled by PPARA [PMID 19710929].
MEPE is affected by 2-palmitoylglycerol [PMID 37199045]; benzo[a]pyrene [PMID 22316170, 27901495]; doxorubicin [PMID 29803840]; paracetamol [PMID 26690555]; pirinixic acid [PMID 19710929]; valproic acid [PMID 29154799].